Mca, Amidase (MITE MITE0000107; uniprot A0A0H5B8U5, genpept BAR97454.1)

Organism: Streptomyces cyslabdanicus
Cluster: cyslabdan A, cyslabdan B, cyslabdan C (MIBiG BGC0001910)

Reaction 1: hydrolysis
  C=C/C(C)=C/C[C@@H]1[C@@]2(C)CCCC(C)(C)[C@@H]2C[C@H](O)[C@@]1(O)CSC[C@H](NC(C)=O)C(=O)NC1C(OC2C(O)C(O)C(O)C(O)C2O)OC(CO)C(O)C1O => C=C/C(C)=C/C[C@@H]1[C@@]2(C)CCCC(C)(C)[C@@H]2C[C@H](O)[C@@]1(O)CSC[C@H](NC(C)=O)C(=O)O + NC1C(OC2C(O)C(O)C(O)C(O)C2O)OC(CO)C(O)C1O
  reaction SMARTS: [#6:28]-[#6:27](=[O:29])-[#7:26]-[#6@@H:1](-[#6:2]-[#16:3]-[#6:4][C@:5]1([#8:6])[#6@@H:7](-[#8:8])-[#6:9]-[#6@H:10]2[C:11]([#6:12])([#6:13])[#6:14]-[#6:15]-[#6:16][C@:17]2([#6:18])[#6@H:19]1-[#6:20]\[#6:21]=[#6:22](/[#6:23])-[#6:24]=[#6:25])-[#6:30](=[O:31])-[#7:32]-[#6:33]-1-[#6:34](-[#8:35])-[#6:36](-[#8:37])-[#6:38](-[#6:39]-[#8:40])-[#8:41]-[#6:42]-1-[#8:43]-[#6:44]-1-[#6:45](-[#8:46])-[#6:47](-[#8:48])-[#6:49](-[#8:50])-[#6:51](-[#8:52])-[#6:53]-1-[#8:54]>>[#6:28]-[#6:27](=[O:29])-[#7:26]-[#6@@H:1](-[#6:2]-[#16:3]-[#6:4][C@:5]1([#8:6])[#6@@H:7](-[#8:8])-[#6:9]-[#6@H:10]2[C:11]([#6:12])([#6:13])[#6:14]-[#6:15]-[#6:16][C@:17]2([#6:18])[#6@H:19]1-[#6:20]\[#6:21]=[#6:22](/[#6:23])-[#6:24]=[#6:25])-[#6:30](-[#8:31])=[O:32].[#7:33]-[#6:34]-1-[#6:35](-[#8:36])-[#6:37](-[#8:38])-[#6:39](-[#6:40]-[#8:41])-[#8:42]-[#6:43]-1-[#8:44]-[#6:45]-1-[#6:46](-[#8:47])-[#6:48](-[#8:49])-[#6:50](-[#8:51])-[#6:52](-[#8:53])-[#6:54]-1-[#8]
  evidence: Knock-out studies; doi:10.1007/s10295-015-1694-6

References: doi:10.1007/s10295-015-1694-6